L-cysteine degradation II

Source: MetaCyc pathway diagram

Identifier: LCYSDEG-PWY

Processes:
1. cys => 2-aminoprop-2-enoate + hydrogen sulfide
2. 2-aminoprop-2-enoate => 2-iminopropanoate
3. H2O + 2-iminopropanoate => pyruvate + ammonium
   catalysed by: RidA
